2,2-(2-chlorophenyl-4'-chlorophenyl)-1,1-dichloroethene
Sus scrofa, Comparative Toxicogenomics Database, MeSH C054919

2,2-(2-chlorophenyl-4'-chlorophenyl)-1,1-dichloroethene results in increased activity of protein:
- CYP19A1 (PMID 18195494)

2,2-(2-chlorophenyl-4'-chlorophenyl)-1,1-dichloroethene results in decreased expression of protein:
- ESR2 (PMID 18195494)
